Nicotine (part 4 of 6)
Homo sapiens, Comparative Toxicogenomics Database, MeSH D009538

- [Nicotine co-treated with lipopolysaccharide, E. coli O26-B6] affects the expression of TIMP1 mRNA (PMID 18986645)
- [Nicotine co-treated with lipopolysaccharide, E. coli O26-B6] affects the expression of TIMP3 mRNA (PMID 18986645)
- [Nicotine co-treated with lipopolysaccharide, E. coli O26-B6] affects the expression of TIMP4 mRNA (PMID 18986645)
- [Aerosols co-treated with Nicotine] results in increased expression of TLR4 mRNA (PMID 33469865)
- Bungarotoxins inhibits the reaction [Nicotine inhibits the reaction [Lipopolysaccharides results in increased secretion of TNF mRNA]] (PMID 21606497)
- [Lipopolysaccharides co-treated with Nicotine] results in increased expression of TNF mRNA (PMID 23199342)
- [Lipopolysaccharides co-treated with Nicotine] results in increased secretion of TNF protein (PMID 23199342)
- methyllycaconitine inhibits the reaction [Nicotine inhibits the reaction [Lipopolysaccharides results in increased secretion of TNF mRNA]] (PMID 21606497)
- Nicotine inhibits the reaction [Lipopolysaccharides results in increased secretion of TNF protein] (PMID 21606497)
- Nicotine promotes the reaction [Lipopolysaccharides results in increased secretion of TNF protein] (PMID 29673796)
- Resveratrol inhibits the reaction [[Lipopolysaccharides co-treated with Nicotine] results in increased expression of TNF mRNA] (PMID 23199342)
- Resveratrol inhibits the reaction [[Lipopolysaccharides co-treated with Nicotine] results in increased secretion of TNF protein] (PMID 23199342)
- ZFP36 mRNA affects the reaction [Nicotine inhibits the reaction [Lipopolysaccharides results in increased secretion of TNF protein]] (PMID 21606497)
- ZFP36 mRNA affects the reaction [Nicotine results in increased degradation of TNF mRNA] (PMID 21606497)
- 4-(5-(4-chlorophenyl)-3-(trifluoromethyl)-1H-pyrazol-1-yl)benzenesulfonamide inhibits the reaction [Nicotine results in decreased expression of TP53 protein] (PMID 18805435)
- Nicotine inhibits the reaction [aflatoxin G1 results in increased expression of TP53 protein modified form] (PMID 23907605)
- Nicotine inhibits the reaction [Cisplatin results in increased expression of TP53 protein] (PMID 16601104)
- Nicotine inhibits the reaction [Gemcitabine results in increased expression of TP53 protein] (PMID 16601104)
- Nicotine inhibits the reaction [Paclitaxel results in increased expression of TP53 protein] (PMID 16601104)
- Rosiglitazone inhibits the reaction [Nicotine results in decreased expression of TP53 protein] (PMID 19139119)
- [nickel chloride co-treated with Nicotine] results in increased expression of TRIM22 mRNA (PMID 37951547)
- Tubocurarine inhibits the reaction [Nicotine results in decreased expression of UBE2C mRNA] (PMID 16949557)
- Mecamylamine inhibits the reaction [Nicotine results in decreased expression of UBE3A mRNA] (PMID 12588870)
- Nicotine inhibits the reaction [alpha-cobratoxin results in decreased expression of UBE3A mRNA] (PMID 12588870)
- Tubocurarine inhibits the reaction [Nicotine results in decreased expression of UBE3A mRNA] (PMID 12588870)
- UGT1A3 protein results in increased glucuronidation of Nicotine (PMID 14570768)
- UGT1A4 protein results in increased glucuronidation of Nicotine (PMID 14570768, 16141602)
- UGT1A9 protein results in increased glucuronidation of Nicotine (PMID 14570768, 16141602)
- [nickel chloride co-treated with Nicotine] results in increased expression of XAF1 mRNA (PMID 37951547)
- Curcumin inhibits the reaction [Nicotine results in increased expression of XIAP protein] (PMID 20727180)
- Hexamethonium affects the reaction [Nicotine results in increased expression of XIAP protein] (PMID 16601104)
- [Nicotine co-treated with 4-(N-methyl-N-nitrosamino)-1-(3-pyridyl)-1-butanone] results in increased expression of XIAP protein (PMID 30259641)
- XRCC1 gene SNP affects the susceptibility to [Pesticides co-treated with Nicotine] (PMID 29747151)
- Bungarotoxins inhibits the reaction [[Nicotine co-treated with Lipopolysaccharides] results in increased expression of ZFP36 mRNA] (PMID 21606497)
- methyllycaconitine inhibits the reaction [[Nicotine co-treated with Lipopolysaccharides] results in increased expression of ZFP36 mRNA] (PMID 21606497)
- [Nicotine co-treated with Lipopolysaccharides] results in increased expression of ZFP36 mRNA (PMID 21606497)
- [Nicotine co-treated with Lipopolysaccharides] results in increased expression of ZFP36 protein (PMID 21606497)
- alpha-cobratoxin inhibits the reaction [Nicotine results in decreased expression of ZFR mRNA] (PMID 12588870)
- Mecamylamine inhibits the reaction [Nicotine results in decreased expression of ZFR mRNA] (PMID 12588870)
- Tubocurarine inhibits the reaction [Nicotine results in decreased expression of ZFR mRNA] (PMID 12588870)

Effects on cell and tissue processes:
- Nicotine affects action potential, in Mesencephalon, Cell Line (PMID 33778899)
- [Nicotine co-treated with 4-(N-methyl-N-nitrosamino)-1-(3-pyridyl)-1-butanone] results in increased activation of protein kinase B activity, in Mammary Glands, Human, Epithelial Cells, Cell Line, Transformed (PMID 30259641)
- [Glycerol co-treated with Nicotine co-treated with Citric Acid] results in decreased active monoatomic ion transmembrane transporter activity, in Lung, Epithelial Cells (PMID 30576219)
- dorsomorphin inhibits the reaction [Nicotine promotes the reaction [[Dextran Sulfate results in increased positive regulation of protein serine/threonine kinase activity] which results in increased AMP-activated protein kinase activity]], in Colon, Epithelial Cells, Cells, Cultured (PMID 31926917)
- Nicotine promotes the reaction [[Dextran Sulfate results in increased positive regulation of protein serine/threonine kinase activity] which results in increased AMP-activated protein kinase activity], in Colon, Epithelial Cells, Cells, Cultured (PMID 31926917)
- CHRNA7 mutant form inhibits the reaction [Nicotine results in increased angiogenesis], in Lung, Microvessels, Endothelial Cells, Tumor Cells, Cultured (PMID 22198237)
- FGF2 protein inhibits the reaction [triethyl-(beta-4-stilbenoxyethyl)ammonium inhibits the reaction [Nicotine results in increased angiogenesis]], in Lung, Microvessels, Endothelial Cells, Tumor Cells, Cultured (PMID 22198237)
- Nicotine results in increased angiogenesis, in Lung, Microvessels, Endothelial Cells, Tumor Cells, Cultured (PMID 22198237)
- Nicotine results in increased angiogenesis, in Lung, Cell Line, Tumor (PMID 22198237)
- PHA-568487E inhibits the reaction [triethyl-(beta-4-stilbenoxyethyl)ammonium inhibits the reaction [Nicotine results in increased angiogenesis]], in Lung, Microvessels, Endothelial Cells, Tumor Cells, Cultured (PMID 22198237)
- PNU-282987 inhibits the reaction [triethyl-(beta-4-stilbenoxyethyl)ammonium inhibits the reaction [Nicotine results in increased angiogenesis]], in Lung, Microvessels, Endothelial Cells, Tumor Cells, Cultured (PMID 22198237)
- triethyl-(beta-4-stilbenoxyethyl)ammonium inhibits the reaction [Nicotine results in increased angiogenesis], in Lung, Microvessels, Endothelial Cells, Tumor Cells, Cultured (PMID 22198237)
- triethyl-(beta-4-stilbenoxyethyl)ammonium inhibits the reaction [Nicotine results in increased angiogenesis], in Lung, Cell Line, Tumor (PMID 22198237)
- 2-(4-morpholinyl)-8-phenyl-4H-1-benzopyran-4-one inhibits the reaction [Nicotine results in decreased anoikis], in Bronchi, Epithelial Cells, Cells, Cultured (PMID 12511591)
- Dihydro-beta-Erythroidine inhibits the reaction [Nicotine results in decreased anoikis], in Bronchi, Epithelial Cells, Cells, Cultured (PMID 12511591)
- Nicotine results in decreased anoikis, in Bronchi, Epithelial Cells, Cells, Cultured (PMID 12511591)
- Nicotine results in increased anoikis, in Breast, Cell Line, Tumor (PMID 21371177)
- geldanamycin inhibits the reaction [Nicotine results in increased apoptotic DNA fragmentation], in Fibroblasts, Cell Line, Transformed (PMID 12115584)
- Nicotine inhibits the reaction [[Cisplatin co-treated with Etoposide] results in increased apoptotic DNA fragmentation], in Lung, Cell Line, Tumor (PMID 18676776)
- Nicotine inhibits the reaction [Cisplatin results in increased apoptotic DNA fragmentation], in Lung, Cell Line, Tumor (PMID 18676776)
- Nicotine inhibits the reaction [Cisplatin results in increased apoptotic DNA fragmentation], in Cell Line, Tumor (PMID 11592233)
- Nicotine inhibits the reaction [Etoposide results in increased apoptotic DNA fragmentation], in Bronchi, Epithelial Cells, Cells, Cultured (PMID 12511591)
- Nicotine inhibits the reaction [Etoposide results in increased apoptotic DNA fragmentation], in Lung, Cell Line, Tumor (PMID 18676776)
- Nicotine inhibits the reaction [Methadone results in increased apoptotic DNA fragmentation], in Lung, Tumor Cells, Cultured (PMID 7848904)
- Nicotine inhibits the reaction [Morphine results in increased apoptotic DNA fragmentation], in Lung, Tumor Cells, Cultured (PMID 7848904)
- Nicotine inhibits the reaction [[TNF protein co-treated with Dexamethasone] results in increased apoptotic DNA fragmentation], in Heart, Arteries, Endothelial Cells, Cells, Cultured (PMID 12400870)
- Nicotine inhibits the reaction [TNF protein results in increased apoptotic DNA fragmentation], in U937 Cells (PMID 8370474)
- Nicotine results in decreased apoptotic DNA fragmentation, in Pharynx, Epithelial Cells, Cell Line, Tumor (PMID 8370474)
- Nicotine results in decreased apoptotic DNA fragmentation, in Lung, Epithelial Cells, Cell Line, Tumor (PMID 8370474)
- Nicotine results in decreased apoptotic DNA fragmentation, in U937 Cells (PMID 11701223)
- Nicotine results in increased apoptotic DNA fragmentation, in Fibroblasts, Cell Line, Transformed (PMID 12115584)
- Nicotine results in increased apoptotic DNA fragmentation, in Spermatozoa (PMID 15458549)
- Tubocurarine inhibits the reaction [Nicotine inhibits the reaction [[TNF protein co-treated with Dexamethasone] results in increased apoptotic DNA fragmentation]], in Heart, Arteries, Endothelial Cells, Cells, Cultured (PMID 12400870)
- 2-(2-amino-3-methoxyphenyl)-4H-1-benzopyran-4-one inhibits the reaction [Nicotine inhibits the reaction [Camptothecin results in increased apoptotic process]], in Caco-2 Cells (PMID 24095863)
- 2-(2-amino-3-methoxyphenyl)-4H-1-benzopyran-4-one inhibits the reaction [Nicotine inhibits the reaction [Camptothecin results in increased apoptotic process]], in Colon, Cell Line (PMID 24095863)
- 2-(2-amino-3-methoxyphenyl)-4H-1-benzopyran-4-one inhibits the reaction [Nicotine inhibits the reaction [Cisplatin results in increased apoptotic process]], in Lung, Cell Line, Tumor (PMID 19903766)
- 2-(2-amino-3-methoxyphenyl)-4H-1-benzopyran-4-one inhibits the reaction [Nicotine inhibits the reaction [Fluorouracil results in increased apoptotic process]], in Caco-2 Cells (PMID 24095863)
- 2-(2-amino-3-methoxyphenyl)-4H-1-benzopyran-4-one inhibits the reaction [Nicotine inhibits the reaction [Fluorouracil results in increased apoptotic process]], in Colon, Cell Line (PMID 24095863)
- 2-(2-amino-3-methoxyphenyl)-4H-1-benzopyran-4-one inhibits the reaction [Nicotine results in decreased apoptotic process], in Colon, Cell Line (PMID 24095863)
- 2-(2-amino-3-methoxyphenyl)-4H-1-benzopyran-4-one inhibits the reaction [Nicotine results in decreased apoptotic process], in Caco-2 Cells (PMID 24095863)
- 2-(4-morpholinyl)-8-phenyl-4H-1-benzopyran-4-one inhibits the reaction [Nicotine inhibits the reaction [Camptothecin results in increased apoptotic process]], in Caco-2 Cells (PMID 24095863)
- 2-(4-morpholinyl)-8-phenyl-4H-1-benzopyran-4-one inhibits the reaction [Nicotine inhibits the reaction [Camptothecin results in increased apoptotic process]], in Colon, Cell Line (PMID 24095863)
- 2-(4-morpholinyl)-8-phenyl-4H-1-benzopyran-4-one inhibits the reaction [Nicotine inhibits the reaction [[Cisplatin co-treated with Etoposide] results in increased apoptotic process]], in Nose, Epithelial Cells, Tumor Cells, Cultured (PMID 20338106)
- 2-(4-morpholinyl)-8-phenyl-4H-1-benzopyran-4-one inhibits the reaction [Nicotine inhibits the reaction [Cisplatin results in increased apoptotic process]], in Tongue, Cell Line, Tumor (PMID 17611077)
- 2-(4-morpholinyl)-8-phenyl-4H-1-benzopyran-4-one inhibits the reaction [Nicotine inhibits the reaction [Etoposide results in increased apoptotic process]], in Bronchi, Epithelial Cells, Cells, Cultured (PMID 12511591)
- 2-(4-morpholinyl)-8-phenyl-4H-1-benzopyran-4-one inhibits the reaction [Nicotine inhibits the reaction [Fluorouracil results in increased apoptotic process]], in Caco-2 Cells (PMID 24095863)
- 2-(4-morpholinyl)-8-phenyl-4H-1-benzopyran-4-one inhibits the reaction [Nicotine inhibits the reaction [Fluorouracil results in increased apoptotic process]], in Colon, Cell Line (PMID 24095863)
- 2-(4-morpholinyl)-8-phenyl-4H-1-benzopyran-4-one inhibits the reaction [Nicotine results in decreased apoptotic process], in Colon, Cell Line (PMID 24095863)
- 2-(4-morpholinyl)-8-phenyl-4H-1-benzopyran-4-one inhibits the reaction [Nicotine results in decreased apoptotic process], in Caco-2 Cells (PMID 24095863)
- 4,4'-Diisothiocyanostilbene-2,2'-Disulfonic Acid inhibits the reaction [Nicotine inhibits the reaction [Cisplatin results in increased apoptotic process]], in Lung, Cell Line, Tumor (PMID 18676776)
- acetyl-aspartyl-glutamyl-valyl-aspartal inhibits the reaction [Nicotine results in increased apoptotic process], in Fibroblasts, Cell Line, Transformed (PMID 12115584)
- BIRC5 protein affects the reaction [Nicotine inhibits the reaction [Cisplatin results in increased apoptotic process]], in Lung, Epithelial Cells, Cell Line, Tumor (PMID 16601104)
- BIRC5 protein affects the reaction [Nicotine inhibits the reaction [Cisplatin results in increased apoptotic process]], in Tongue, Cell Line, Tumor (PMID 17611077)
- BIRC5 protein affects the reaction [Nicotine inhibits the reaction [Gemcitabine results in increased apoptotic process]], in Lung, Epithelial Cells, Cell Line, Tumor (PMID 16601104)
- BIRC5 protein affects the reaction [Nicotine inhibits the reaction [Paclitaxel results in increased apoptotic process]], in Lung, Epithelial Cells, Cell Line, Tumor (PMID 16601104)
- Bungarotoxins inhibits the reaction [Nicotine inhibits the reaction [Camptothecin results in increased apoptotic process]], in Caco-2 Cells (PMID 24095863)
- Bungarotoxins inhibits the reaction [Nicotine inhibits the reaction [Camptothecin results in increased apoptotic process]], in Colon, Cell Line (PMID 24095863)
- Bungarotoxins inhibits the reaction [Nicotine inhibits the reaction [Fluorouracil results in increased apoptotic process]], in Caco-2 Cells (PMID 24095863)
- Bungarotoxins inhibits the reaction [Nicotine inhibits the reaction [Fluorouracil results in increased apoptotic process]], in Colon, Cell Line (PMID 24095863)
- CHRNA3 protein affects the reaction [Nicotine inhibits the reaction [Cisplatin results in increased apoptotic process]], in Lung, Epithelial Cells, Cell Line, Tumor (PMID 16601104)
- CHRNB2 protein affects the reaction [Nicotine inhibits the reaction [Cisplatin results in increased apoptotic process]], in Lung, Epithelial Cells, Cell Line, Tumor (PMID 16601104)
- decamethonium inhibits the reaction [Nicotine inhibits the reaction [Methadone results in increased apoptotic process]], in Lung, Tumor Cells, Cultured (PMID 7848904)
- decamethonium inhibits the reaction [Nicotine inhibits the reaction [Morphine results in increased apoptotic process]], in Lung, Tumor Cells, Cultured (PMID 7848904)
- Dihydro-beta-Erythroidine inhibits the reaction [Nicotine inhibits the reaction [Cisplatin results in increased apoptotic process]], in Lung, Epithelial Cells, Cell Line, Tumor (PMID 16601104)
- Dihydro-beta-Erythroidine inhibits the reaction [Nicotine inhibits the reaction [Paclitaxel results in increased apoptotic process]], in Lung, Epithelial Cells, Cell Line, Tumor (PMID 16601104)
- E2F1 protein affects the reaction [Nicotine inhibits the reaction [Cisplatin results in increased apoptotic process]], in Lung, Epithelial Cells, Cell Line, Tumor (PMID 16601104)
- geldanamycin inhibits the reaction [Nicotine results in increased apoptotic process], in Fibroblasts, Cell Line, Transformed (PMID 12115584)
- [Hexamethonium co-treated with Nicotine] results in increased apoptotic process, in Lung, Tumor Cells, Cultured (PMID 7848904)
- Hexamethonium inhibits the reaction [Nicotine inhibits the reaction [Cisplatin results in increased apoptotic process]], in Lung, Epithelial Cells, Cell Line, Tumor (PMID 16601104)
- Hexamethonium inhibits the reaction [Nicotine inhibits the reaction [Gemcitabine results in increased apoptotic process]], in Lung, Epithelial Cells, Cell Line, Tumor (PMID 16601104)
- Hexamethonium inhibits the reaction [Nicotine inhibits the reaction [Methadone results in increased apoptotic process]], in Lung, Tumor Cells, Cultured (PMID 7848904)
- Hexamethonium inhibits the reaction [Nicotine inhibits the reaction [Morphine results in increased apoptotic process]], in Lung, Tumor Cells, Cultured (PMID 7848904)
- Hexamethonium inhibits the reaction [Nicotine inhibits the reaction [Paclitaxel results in increased apoptotic process]], in Lung, Epithelial Cells, Cell Line, Tumor (PMID 16601104)
- LY 290042 affects the reaction [Nicotine inhibits the reaction [Cisplatin results in increased apoptotic process]], in Lung, Epithelial Cells, Cell Line, Tumor (PMID 16601104)
- LY 290042 affects the reaction [Nicotine inhibits the reaction [Gemcitabine results in increased apoptotic process]], in Lung, Epithelial Cells, Cell Line, Tumor (PMID 16601104)
- LY 290042 affects the reaction [Nicotine inhibits the reaction [Paclitaxel results in increased apoptotic process]], in Lung, Epithelial Cells, Cell Line, Tumor (PMID 16601104)
- MAP2K1 protein affects the reaction [Nicotine inhibits the reaction [[Cisplatin co-treated with Etoposide] results in increased apoptotic process]], in Lung, Cell Line, Tumor (PMID 18676776)
- NFKB1 protein affects the reaction [Nicotine inhibits the reaction [Vitamin K 3 results in increased apoptotic process]], in Lung, Cell Line, Tumor (PMID 16598845)
- Nicotine inhibits the reaction [Camptothecin results in increased apoptotic process], in Caco-2 Cells (PMID 24095863)
- Nicotine inhibits the reaction [Camptothecin results in increased apoptotic process], in Colon, Cell Line (PMID 24095863)
- Nicotine inhibits the reaction [[Cisplatin co-treated with Etoposide] results in increased apoptotic process], in Lung, Cell Line, Tumor (PMID 18676776)
- Nicotine inhibits the reaction [[Cisplatin co-treated with Etoposide] results in increased apoptotic process], in Nose, Epithelial Cells, Tumor Cells, Cultured (PMID 20338106)
- Nicotine inhibits the reaction [Cisplatin results in increased apoptotic process], in Lung, Cell Line, Tumor (PMID 12421819, 18676776, 19903766)
- Nicotine inhibits the reaction [Cisplatin results in increased apoptotic process], in Lung, Epithelial Cells, Cell Line, Tumor (PMID 16601104)
- Nicotine inhibits the reaction [Cisplatin results in increased apoptotic process], in Tongue, Cell Line, Tumor (PMID 17611077)
- Nicotine inhibits the reaction [Cisplatin results in increased apoptotic process], in A549 Cells (PMID 25698245)
- Nicotine inhibits the reaction [Doxorubicin results in increased apoptotic process], in U937 Cells (PMID 8370474)
- Nicotine inhibits the reaction [Etoposide results in increased apoptotic process], in Lung, Cell Line, Tumor (PMID 12421819, 18676776, 19903766)
- Nicotine inhibits the reaction [Etoposide results in increased apoptotic process], in Bronchi, Epithelial Cells, Cells, Cultured (PMID 12511591)
- Nicotine inhibits the reaction [Fluorouracil results in increased apoptotic process], in Caco-2 Cells (PMID 24095863)
- Nicotine inhibits the reaction [Fluorouracil results in increased apoptotic process], in Colon, Cell Line (PMID 24095863)
- Nicotine inhibits the reaction [Gemcitabine results in increased apoptotic process], in Lung, Epithelial Cells, Cell Line, Tumor (PMID 16601104)
- Nicotine inhibits the reaction [Hydrogen Peroxide results in increased apoptotic process], in Bronchi, Epithelial Cells, Cells, Cultured (PMID 12511591)
- Nicotine inhibits the reaction [Hydrogen Peroxide results in increased apoptotic process], in U937 Cells (PMID 10880836)
- Nicotine inhibits the reaction [Methadone results in increased apoptotic process], in Lung, Tumor Cells, Cultured (PMID 7848904)
- Nicotine inhibits the reaction [Morphine results in increased apoptotic process], in Lung, Tumor Cells, Cultured (PMID 7848904)
- Nicotine inhibits the reaction [Paclitaxel results in increased apoptotic process], in U937 Cells (PMID 8370474)
- Nicotine inhibits the reaction [Paclitaxel results in increased apoptotic process], in Lung, Epithelial Cells, Cell Line, Tumor (PMID 16601104)
- Nicotine inhibits the reaction [Staurosporine results in increased apoptotic process], in Gingiva, Fibroblasts, Cell Line (PMID 14718647)
- Nicotine inhibits the reaction [Staurosporine results in increased apoptotic process], in Gingiva, Fibroblasts, Cells, Cultured (PMID 16927020)
- Nicotine inhibits the reaction [[TNF protein co-treated with Dexamethasone] results in increased apoptotic process], in Heart, Arteries, Endothelial Cells, Cells, Cultured (PMID 12400870)
- Nicotine inhibits the reaction [TNF protein results in increased apoptotic process], in U937 Cells (PMID 8370474)
- Nicotine inhibits the reaction [Vinblastine results in increased apoptotic process], in U937 Cells (PMID 8370474)
- Nicotine inhibits the reaction [Vitamin K 3 results in increased apoptotic process], in Lung, Cell Line, Tumor (PMID 16598845)
- Nicotine promotes the reaction [Ethanol results in increased apoptotic process], in Stomach, Epithelial Cells, Cells, Cultured (PMID 19088804)
- Nicotine results in decreased apoptotic process, in U937 Cells (PMID 11701223, 8370474)
- Nicotine results in decreased apoptotic process, in Prostate, Epithelial Cells, Cell Line, Tumor (PMID 8370474)
- Nicotine results in decreased apoptotic process, in Pharynx, Epithelial Cells, Cell Line, Tumor (PMID 8370474)
- Nicotine results in decreased apoptotic process, in Lung, Epithelial Cells, Cell Line, Tumor (PMID 8370474)
- Nicotine results in decreased apoptotic process, in Lung, Cell Line, Tumor (PMID 19903766)
- Nicotine results in decreased apoptotic process, in Stomach, Cell Line, Tumor (PMID 20061081)
- Nicotine results in decreased apoptotic process, in Caco-2 Cells (PMID 24095863)
- Nicotine results in decreased apoptotic process, in Colon, Cell Line (PMID 24095863)
- Nicotine results in decreased apoptotic process, in A549 Cells (PMID 25698245)
- Nicotine results in increased apoptotic process, in Fibroblasts, Cell Line, Transformed (PMID 12115584)
- Nicotine results in increased apoptotic process, in Human Umbilical Vein Endothelial Cells, Cells, Cultured (PMID 20383341)
- Nicotine results in increased apoptotic process, in T-Lymphocytes, Cells, Cultured (PMID 19896492)
- [Nicotine results in increased phosphorylation of BCL2 protein] which results in decreased apoptotic process, in Lung, Cell Line, Tumor (PMID 12421819)
- [Nicotine results in increased phosphorylation of MCL1 protein] which results in decreased apoptotic process, in Lung, Cell Line, Tumor (PMID 19903766)
- Nitric Oxide affects the reaction [Nicotine inhibits the reaction [Staurosporine results in increased apoptotic process]], in Gingiva, Fibroblasts, Cells, Cultured (PMID 16927020)
- NOS2 protein affects the reaction [Nicotine inhibits the reaction [Staurosporine results in increased apoptotic process]], in Gingiva, Fibroblasts, Cells, Cultured (PMID 16927020)
- Propranolol inhibits the reaction [Nicotine inhibits the reaction [Cisplatin results in increased apoptotic process]], in Lung, Cell Line, Tumor (PMID 19903766)
- Tubocurarine inhibits the reaction [Nicotine inhibits the reaction [[TNF protein co-treated with Dexamethasone] results in increased apoptotic process]], in Heart, Arteries, Endothelial Cells, Cells, Cultured (PMID 12400870)
- U 0126 inhibits the reaction [Nicotine inhibits the reaction [[Cisplatin co-treated with Etoposide] results in increased apoptotic process]], in Nose, Epithelial Cells, Tumor Cells, Cultured (PMID 20338106)
- U 0126 inhibits the reaction [Nicotine inhibits the reaction [Cisplatin results in increased apoptotic process]], in Lung, Cell Line, Tumor (PMID 18676776)
- XIAP protein affects the reaction [Nicotine inhibits the reaction [Cisplatin results in increased apoptotic process]], in Lung, Epithelial Cells, Cell Line, Tumor (PMID 16601104)
- XIAP protein affects the reaction [Nicotine inhibits the reaction [Gemcitabine results in increased apoptotic process]], in Lung, Epithelial Cells, Cell Line, Tumor (PMID 16601104)
- XIAP protein affects the reaction [Nicotine inhibits the reaction [Paclitaxel results in increased apoptotic process]], in Lung, Epithelial Cells, Cell Line, Tumor (PMID 16601104)
- Nicotine results in increased aspartic-type endopeptidase activity involved in amyloid precursor protein catabolic process, in HEK293 Cells (PMID 29618714)
- Nicotine results in decreased brain development, in Brain, Thalamus (PMID 33964643)
- Nicotine results in decreased brain development, in Brain, Prefrontal Cortex (PMID 33964643)
- Nicotine affects calcium-mediated signaling, in Jurkat Cells (PMID 19896492)
- Nicotine results in increased cAMP biosynthetic process, in Neural Stem Cells, Cell Line, Tumor (PMID 20943775)
- [Nicotine results in increased cAMP biosynthetic process] which results in increased abundance of Cyclic AMP, in Neural Stem Cells, Cell Line, Tumor (PMID 20943775)
- [Nicotine co-treated with 4-(N-methyl-N-nitrosamino)-1-(3-pyridyl)-1-butanone] results in increased cell aggregation, in Mammary Glands, Human, Epithelial Cells, Cell Line, Transformed, Spheroids, Cellular (PMID 30259641)
- Nicotine results in increased cell aggregation, in Mammary Glands, Human, Epithelial Cells, Cell Line, Transformed, Spheroids, Cellular (PMID 30259641)
- [Lipopolysaccharides co-treated with Adenosine Triphosphate] promotes the reaction [Nicotine results in increased cell chemotaxis], in A549 Cells (PMID 35131329)
- [Lipopolysaccharides co-treated with Adenosine Triphosphate] promotes the reaction [Nicotine results in increased cell chemotaxis], in Lung, Cell Line, Tumor (PMID 35131329)
- Nicotine promotes the reaction [[Lipopolysaccharides co-treated with Adenosine Triphosphate] results in increased cell chemotaxis], in Lung, Cell Line, Tumor (PMID 35131329)
- Nicotine promotes the reaction [[Lipopolysaccharides co-treated with Adenosine Triphosphate] results in increased cell chemotaxis], in A549 Cells (PMID 35131329)
- Nicotine results in increased cell chemotaxis, in Lung, Cell Line, Tumor (PMID 35131329)
- Nicotine results in increased cell chemotaxis, in A549 Cells (PMID 25698245, 35131329)
- Nicotine affects cell cycle, in Stomach, Cell Line, Tumor (PMID 18805435, 20061081)
- Nicotine results in decreased cell cycle, in T-Lymphocytes (PMID 17984142)
- Nicotine results in decreased cell cycle, in T-Lymphocytes, Cells, Cultured (PMID 15231866)
- Nicotine results in decreased cell cycle, in Gingiva, Keratinocytes, Cell Line, Transformed (PMID 16011614)
- Nicotine results in decreased cell cycle, in Skin, Keratinocytes, Cells, Cultured (PMID 16011614)
- Nicotine results in decreased cell cycle, in Mouth, Cells, Cultured (PMID 16011614)
- [Nicotine results in increased expression of ALOX5 protein] which affects cell cycle, in Stomach, Cell Line, Tumor (PMID 20061081)
- [Nicotine results in increased expression of CDKN1A protein] which results in decreased cell cycle, in Gingiva, Keratinocytes, Cell Line, Transformed (PMID 16011614)
- [Nicotine results in increased expression of CDKN1A protein] which results in decreased cell cycle, in Skin, Keratinocytes, Cells, Cultured (PMID 16011614)
